# Pik3r6, phosphoinositide-3-kinase, regulatory subunit 6 (Mus musculus)

Lipid-related gene in the LIPID MAPS Proteome Database (LMP005028). Gene ID 104709. UniProt Q3U6Q4.

Synonyms: BB220380; p84; p84 PIKAP; p87(PIKAP); p87PIKAP
Alternate names: phosphoinositide 3-kinase regulatory subunit 6; p84 PI3K adapter protein; phosphoinositide 3-kinase gamma adapter protein of 87 kDa; p87 phosphoinositide 3-kinase gamma (PI3Kg) adapter protein
Map Location: 11 B3 11
Summary: Phosphoinositide 3-kinase gamma is a lipid kinase that produces the lipid second messenger phosphatidylinositol 3,4,5-trisphosphate. The kinase is composed of a catalytic subunit and one of several regulatory subunits, and is chiefly activated by G protein-coupled receptors. This gene encodes a regulatory subunit, and is distantly related to the phosphoinositide-3-kinase, regulatory subunit 5 gene which is located adjacent to this gene on chromosome 11. The protein binds to both the catalytic subunit and to G beta-gamma, and mediates activation of the kinase subunit downstream of G protein-coupled receptors. Alternative splicing results in multiple transcript variants. [provided by RefSeq, Oct 2014]
Function: Regulatory subunit of the PI3K gamma complex. Acts as an adapter to drive activation of PIK3CG by beta-gamma G protein dimers. The PIK3CG:PIK3R6 heterodimer is much less sensitive to beta-gamma G proteins than PIK3CG:PIK3R5 and its membrane recruitment and beta-gamma G protein dimer-dependent activation requires HRAS bound to PIK3CG. Recruits of the PI3K gamma complex to a PDE3B:RAPGEF3 signaling complex involved in angiogenesis; signaling seems to involve RRAS. {ECO:0000269 PubMed:15797027, ECO:0000269 PubMed:16476736, ECO:0000269 PubMed:19906996}.
Subcellular Location: Cytoplasm. Membrane; Peripheral membrane protein.
Subunit: Heterodimer of a catalytic subunit (PIK3CG) and a regulatory (PIK3R6) subunit. The binding of PIK3R6 to PIK3CG may exclude the binding of PIK3R5 to PIK3CG. Interacts with beta-gamma G protein dimers. Interacts with PDE3B; the interaction allows recruitment of the PI3K gamma complex to a PDE3B:RAPGEF3 complex. {ECO:0000269 PubMed:15797027, ECO:0000269 PubMed:16476736}.
Tissue Specificity: Highly expressed in heart. In a lower extent, also expressed in brain, spleen, lung, liver, kidney, prostate, thyroid, salivary gland, dendritic cells, macrophages and neutrophils. {ECO:0000269 PubMed:16476736}.
Reactome pathways: G beta:gamma signalling through PI3Kgamma; GPVI-mediated activation cascade; Synthesis of PIPs at the plasma membrane
GO function: 1-phosphatidylinositol-3-kinase regulator activity (IDA)
GO process: angiogenesis (IEA); G-protein coupled receptor signaling pathway (IDA); phosphatidylinositol phosphorylation (IDA); positive regulation of angiogenesis (ISS); positive regulation of MAP kinase activity (IDA); regulation of phosphatidylinositol 3-kinase activity (IDA)
GO component: membrane (IDA); phosphatidylinositol 3-kinase complex, class IB (IDA)
Domains: Phosphoinositide 3-kinase regulatory subunit 5/6